Organism: Homo sapiens

Regulation collected from pathway and interaction resources:
- AR (Androgen receptor) regulates transcription of [this gene product] [HTRIdb; PMID 20610535]

Intercellular roles and location: intracellular, plasma membrane, receptor, transmembrane

Target: ATP9A
Identifier: O75110
Protein name: Probable phospholipid-transporting ATPase IIA